NDUFV2: pathway-derived functional interactions
Reactome functional interaction network. Organism: Homo sapiens.

- NDUFV2 is acted on by [activation] COQ10A, COQ10B, HSCB, HSPA9.
- NDUFV2 is acted on by [expression control] EP300.
- NDUFV2 is functionally linked, without direction, to [same complex, shared input] ACAD9, COA1, ECSIT, MT-ND1, MT-ND2, MT-ND3, MT-ND4, MT-ND5, MT-ND6, NDUFA1, NDUFA10, NDUFA11, NDUFA12, NDUFA13, NDUFA2, NDUFA3, NDUFA5, NDUFA6, NDUFA7, NDUFA8, NDUFA9, NDUFAB1, NDUFAF1, NDUFAF2, NDUFAF3, NDUFAF4, NDUFAF5, NDUFAF6, NDUFAF7, NDUFB1, NDUFB10, NDUFB11, NDUFB2, NDUFB3, NDUFB4, NDUFB5, NDUFB6, NDUFB7, NDUFB8, NDUFB9, NDUFC1, NDUFC2, NDUFS1, NDUFS2, NDUFS3, NDUFS4, NDUFS5, NDUFS6, NDUFS7, NDUFS8, NDUFV1, NDUFV3, TIMMDC1, TMEM126B, TMEM186.
- NDUFV2 is functionally linked, without direction, to [shared input] NUBPL.